Daidzin
KEGG compound C10216
Also called: Daidzein 7-O-glucoside

Properties:
* Formula: C21H20O9
* Exact mass: 416.1107
* Mol weight: 416.38

Reactions:
* Daidzein + UDP-glucose <=> Daidzin + UDP (R07720, EC 2.4.1.170)
* Daidzin + Malonyl-CoA <=> Malonyldaidzin + CoA (R07721, EC 2.3.1.115)
* Daidzin + H2O <=> Daidzein + beta-D-Glucose (R13051, EC 3.2.1.21)

Pathways:
* Isoflavonoid biosynthesis (map00943)
* Degradation of flavonoids (map00946)
* Metabolic pathways (map01100)

Classification:
* Lipids > PK  Polyketides > PK12 Flavonoids > PK1205 Isoflavonoids
* Phytochemical compounds > Flavonoids > Isoflavonoids > Isoflavones
* Glycosides > O-glycosides > Flavonoid glycosides > Isoflavones
* Dietary phytochemicals [br08012.html] > Flavonoids

Cross-references:
* CAS: 552-66-9
* PubChem: 12402
* LIPIDMAPS: LMPK12050013
* KNApSAcK: C00002518
* PDB-CCD: DZN[PDBj]
* NIKKAJI: J22.589D
